Pathway figure: NO• regulation of the cell cycle
Paper: cGMP-independent nitric oxide signaling and regulation of the cell cycle. Xiaolin Cui, et al. BMC Genomics. 2005;6:151-151. PMC1312313, Figure 8
Candidate Homo sapiens genes, from OCR of the figure and alias matching: CDC20, CDC25B, CDK2, CDK1, CDK6, CDK4, CDC6, E2F1, CDH1

Caption: Schematic representation of NO• regulation of the cell cycle. Genes differentially regulated in this investigation are shown in color; red signifies up- and green down-regulation. At the bottom, NO• is depicted as allowing progression to G2 where it induces cell cycle arrest. KEGG pathway [] reproduced and Modified with permission.
